Automatic matches of the figure's words to Homo sapiens gene names (unchecked): HDAC1, YY1, TCF7L2, ID2, ID4, OLIG1, OLIG2, HDAC2, SOX10, HES5

Caption: An intricate gene regulatory network controls OL differentiation. The crosstalk between extrinsic signals, transcription factors and chromatin modifiers determines the balance between repressive signals that inhibit OL differentiation and de-repressive signals that stimulate OL differentiation. Of all the factors described in this review, only those with two or more connections are illustrated in this figure. Red indicates repression and green represents activation. Dashed lines represent speculations; double-headed arrows indicate physical interactions. Reference numbers are marked on each pathway.
Paper: Two-tier transcriptional control of oligodendrocyte differentiation. Huiliang Li, et al. Curr Opin Neurobiol. ;19(5):479-485. PMC2826212, F2
Pathway figure: An intricate gene regulatory network controls OL differentiation
